Possible Homo sapiens genes, matched automatically to the figure's text: RAB8B, RAB27A, RAB13, RAB11A

Caption: Genes found to modulate the accumulation and secretion of different aggregated species of aSyn. To study the effect of the genes tested on different steps of the process of aSyn aggregation, we used cell models of aSyn oligomerization and aggregation (dashed rectangles). In an unbiased large-scale RNAi screen, we identified 4 trafficking genes that modulate aSyn oligomerization, aggregation, toxicity and secretion. Rab8b is involved in polarized vesicular trafficking (endoplasmic reticulum to plasma membrane). Rab11a regulates endocytic recycling pathway and participates specifically in transferrin recycling. Rab13 regulates trans-Golgi network, recycling endosomes and cell/tight junctions. Slp5 is a Rab27a effector protein and plays a role in exosome release. We found that Rab8b, Rab11a and Rab13 overexpression inhibits oligomerization and aggregation of aSyn. Moreover, Rab11a and Rab13 increase aSyn secretion through the recycling endocytic (RE) route only when aSyn inclusions are present in the cell. Slp5 inhibits aSyn aggregation, but not oligomerization, and increases aSyn secretion in the cell model of aSyn oligomerization.
Paper: Traffic jams and the complex role of α-Synuclein aggregation in Parkinson disease. Susana A. Gonçalves, et al. Small GTPases. 2017;8(2):78-84. PMC5464113, F2
Pathway figure: Genes found to modulate the accumulation and secretion of different aggregated species of aSyn
